Systematic integrative analysis of gene expression identifies HNF4A as the central gene in pathogenesis of non-alcoholic steatohepatitis
Systematic integrative analysis of gene expression identifies HNF4A as the central gene in pathogenesis of non-alcoholic steatohepatitis. Cristina Baciu, et al. PLoS One. 2017;12(12):e0189223. PMC5720788, F1

. Interferon signaling pathway cross-talk with other activated pathways in NASH.

Possible Homo sapiens genes, matched automatically to the figure's text: CP, FAS, INA
